ergosta-8,25(27)-dienol (cpd33222) in ModelSEED biochemistry

formula C28H46O, charge 0, mass 398.671; SMILES C=C(C)[C@@H](C)CC[C@@H](C)[C@H]1CC[C@H]2C3=C(CC[C@]12C)[C@@]1(C)CC[C@H](O)C[C@@H]1CC3; InChIKey JAWKUBAMNCEUTJ-IUCKADQYSA-N

MetaCyc CPD-14891

Formed in:
- 4alpha, 14alpha-dimethyl ergosta-8,25(27)-dienol <=> ergosta-8,25(27)-dienol (rxn45036)
- H+ + 4alpha-carboxy-ergosta-8,25(27)-dienol => CO2 + ergosta-8,25(27)-dienol (rxn58503)
Consumed in:
- ergosta-8,25(27)-dienol <=> ergosta-7,25(27)-dienol (rxn44094)